TDRD1: innate immunity interactions
Curated in InnateDB. Organism: Homo sapiens.

BMI1 interacts with TDRD1 (physical association). coimmunoprecipitation, epithelial cell, prostate gland, PMID 24457600; affinity chromatography technology, PMID 24457600
PLCG1 interacts with TDRD1 (physical association). peptide array, PMID 17474147